Organism: Homo sapiens

Regulation collected from pathway and interaction resources:
1. AMELX (Amelogenin, X isoform) acts on [this gene product] [connectomeDB2020; PMID 17708745]
2. AMELY (Amelogenin, Y isoform) acts on [this gene product] [connectomeDB2020; PMID 17708745]
3. CUL1+RBX1+SKP1 complex inhibits [this gene product] [SIGNOR; PMID 28743755]
4. FBXO27 (F-box only protein 27) inhibits [this gene product] [SIGNOR; PMID 28743755]
5. MAPK14 (Mitogen-activated protein kinase 14) acts on [this gene product] [PhosphoSite; PMID 29176575]
6. AR (Androgen receptor) regulates transcription of [this gene product] [HTRIdb; PMID 20610535]
7. hsa-miR-27a targets the mRNA of [this gene product] [miRTarBase; PMID 26993299]
8. Phosphorylation at Thr211 by MAPK14 [PhosphoSite]
9. Phosphorylation at Thr213 by MAPK14 [PhosphoSite]

Intercellular roles and location: cell surface, extracellular, intracellular, plasma membrane, plasma membrane transmembrane, receptor, transmembrane

Target: LAMP2
Identifier: P13473
Protein name: Lysosome-associated membrane glycoprotein 2